Organism: Drosophila melanogaster

Components:
- tRNA precursor (CHEBI:10668)
- magnesium(2+) (CHEBI:18420)
- scu (3-hydroxyacyl-CoA dehydrogenase type-2, UniProt O18404), 4 copies
- rswl (Mitochondrial ribonuclease P protein 1 homolog, UniProt Q7JUX9)
- mldr (Mitochondrial ribonuclease P catalytic subunit, UniProt Q9W413)

EC: 3.1.26.5
Evidence: biological system reconstruction evidence based on inference from background scientific knowledge used in manual assertion (ECO:0005547)
References: PMID 27131785, PMID 34199774

Complex: Mitochondrial ribonuclease P complex
Complex Portal accession: CPX-2632
Also called: mtRNase P complex; MRPP1-MRPP2-MRRP3 complex; RNASEP-M complex

Catalytically active H1 RNA responsible for cleaving the 5′ leader sequence from long pre-mitochondrial (mt)tRNAs polycistronic transcripts by phosphodiester bond hydrolysis to generate tRNAs with mature 5′-ends. The complex only forms in the presence of the pre-(mt)tRNA substrate.

Gene Ontology: tRNA binding (GO:0000049); ribonuclease P activity (GO:0004526); mitochondrion (GO:0005739); tRNA methyltransferase activity (GO:0008175); mitochondrial ribonuclease P complex (GO:0030678); mitochondrial tRNA 5'-end processing (GO:0097745)